SynGO synapse annotation of Gda
Organism: Rattus norvegicus
Type: Gene Ontology causal activity model
Rationale: Figure 1: characterization of the Cypin protein. The peptide sequence shown here is a 100% match to the protein GDA (Guanine deaminase, p51-nedasin). Figure 3: GDA/Cypin Interacts with PDZ1 and PDZ2 of PSD-95 through a C-Terminal -SSSV* Consensus Sequence Figure 4: GDA/Cypin is co-enriched with DLG1-4 in synaptic membrane fractions prepared from rat brain. Figure 5: GDA/Cypin localizes to both pre- and postsynaptic sites in cortical neurons, as shown by immuno-EM. "Though PSDs are occasionally coated with the peroxidase label, cypin immunoreactivity often occurs only in the dendritic shaft and neck of the spine and is typically excluded from the spine head and PSD (Figure 6A) ... Within axons, cypin is concentrated at the synaptic terminals, and the reaction product is often seen coating synaptic vesicles (Figure 6C). This is consistent with subcellular fractionation, which shows that cypin is expressed both pre- and postsynaptically.". Experimental description: "For electron microscopy, rats were ..." antibody; Immunizing rabbits with a full-length GST-cypin fusion protein generated the polyclonal antiserum to cypin.
Gene products: Gda

Annotated activities:
1. activity of Gda [cell-free assay, direct assay, electron microscopy, immunodetection assay, over expression analysis: PMID 10595517]
   occurs in: presynaptic cytosol [PMID 10595517]